hsa-miR-7977
Homo sapiens, miRTarBase

Content: experimentally tested microRNA to target interactions; genes are those of the organism named

Weak evidence from HITS-CLIP, PMID 19536157 (26):
SH2D5, DMWD, KCTD20, PGPEP1, IL20RB, ATP9A, COLEC10, IER3, OTOF, NT5C1A, NSG1, PPP1R16B, TGFBI, METTL21A, RNF166, TBL3, MTMR14, RDH13, HECW2, APBA1, CAPZA2, EGLN2, CPT1A, ARHGEF37, ZNF546,
XRCC5

Weak evidence from HITS-CLIP, PMID 23313552 (74):
ACBD7 ACVR1 AGTRAP AKNA ANP32E APAF1 APOL6 CABP4 CAMLG CARD8 CEP104 COX18 DBR1 DHODH EPG5 EVI5 FBXO45 FNDC3B FUT2 FYTTD1 GABPB1 GARIN1A GEMIN4 GOLGA3 GP5
GPBP1 GXYLT2 HJURP IGFBP3 KIAA1328 MANSC1 MYADM NCMAP NDUFS5 NOTO OR51E2 OTUD7B PER2 PJVK PLEKHG2 PNMA2 PRKCA PSMC4 RAB13 RAB4A RAD51 RPF2 RPL24 SIT1 SLC15A1
SLC1A5 SLC24A4 SLC27A1 SLC2A5 SLC35D2 SLX4IP SNRPD1 SPAST SRD5A1 TACO1 TMPRSS12 TNFRSF13C TPM3 TTC21B TXNDC16 YME1L1 ZBTB8B ZNF154 ZNF17 ZNF286B ZNF426 ZNF589 ZNF749 ZYG11A

Weak evidence from HITS-CLIP, PMID 23824327 (451):
ACAA2, ACAP2, ACOX1, AFG2A, AGAP9, AGO3, AHR, AKAP5, ALDOA, ALG9, ANAPC16, ANGEL2, ANGPT4, ANKFY1, APOBEC3F, APOL2, APPL1, APTX, AQP6, ARL5A, ARMH3, ARSK, ASB6, ATL3, ATP1B4,
ATP5F1A, ATP6V0A2, ATP6V0E1, ATP6V1A, B4GALT7, BAZ2B, BLTP3B, BPNT1, BRCC3, BRMS1L, BROX, BSND, BZW1, C1QTNF6, CAPN7, CASP16P, CBFA2T2, CBS, CBX5, CCDC122, CCDC93, CCL16, CCL22, CCNF, CDH7,
CDK2, CDKL1, CEP43, CEP57L1, CEP97, CERT1, CHMP1B, CLEC7A, CLSTN1, COL8A1, CORO2A, COXFA4P1, CPE, CPM, CPSF2, CRIPT, CRISPLD2, CRTAP, CTBS, CYB561A3, CYCS, CYP20A1, CYP51A1, DARS1, DARS2,
DCTN3, DDX19A, DEFB105A, DEFB105B, DESI1, DNA2, DNAJC10, DNAL1, DOCK7, DSEL, DSN1, DUOX2, DYNLL2, EBNA1BP2, EIF2S3, ELP2, ELP6, EMC2, EMC3, EMC7, EMP2, ENTPD5, ERCC6L, ERCC6L2, ERO1A,
EXOSC2, FAHD1, FAIM2, FAM151B, FAM186A, FAM227A, FAM241A, FANCF, FAT3, FBXO36, FGFBP3, FGFR1, FRRS1, FSIP2, FZD4, GALNT2, GATA6, GCNT4, GGA2, GGCX, GINM1, GJD3, GLP2R, GLRX2, GMPS,
GPC4, GPR180, GREB1, GRK4, GRSF1, GSDMA, GSPT1, GTF3C6, GUF1, HAUS5, HECTD3, HOOK3, HOXA9, HRH1, HSD17B12, HSPA14, HSPA2, HUS1, IER3IP1, IER5, IFNAR2, IFT54, IGF1, IGF2R, IGSF6,
IKBKE-AS1, IKZF3, INAVA, ING1, INMT, IRAK3, IREB2, ITGB3, KCNE4, KCNJ13, KCNK16, KCNK5, KDELR1, KIAA1210, KIF3A, KIF5A, KLHL21, KLHL23, KLHL26, KLLN, KNL1, LEPROTL1, LINC00598, LIPC, LLGL1,
LONRF2, LRIG2, LRPAP1, LRRC15, LRRC47, LY6G5B, LYRM4, LZTR1, MACF1, MALL, MAPKAPK5, MARCHF6, MBOAT1, MCF2L2, MED16, MGAM, MICA, MICOS10, MIDEAS, MLH1, MOB1B, MOB3A, MORN4, MPRIP, MRO,
MRPS16, MRPS17, MYH9, NAV1, NCBP3, NCKAP5, NCKIPSD, NDRG1, NDST3, NDUFA7, NECAB3, NEGR1, NHLRC2, NICN1, NKRF, NMNAT1, NOX5, NPR1, NQO2, NTPCR, NUDCD2, NUDT19, NUDT5, NUP155, NUP43,
OGFRL1, OLR1, OR7D2, OSBPL10, OSBPL2, OSMR, PACS2, PAFAH1B2, PAK4, PAPOLA, PAQR5, PATJ, PCBD2, PCDHB11, PCDHB2, PCNP, PDCL3, PDE11A, PDE12, PDE6B, PDE7A, PDF, PDP2, PEAK3, PGAM5,
PHF13, PHF7, PHLDA3, PIKFYVE, PIP4P2, PLA2G12A, PLA2G4A, PLD6, PLEKHA1, PLEKHA3, PLEKHH1, PMPCA, PNPT1, POLA2, POLR2J3, POLR3D, POPDC1, POPDC2, POU2F3, PPEF2, PPM1D, PPM1L, PPTC7, PRECSIT, PRPF6,
PRRG4, PSMB2, PTDSS2, PTGIS, PTRH2, R3HDM2, RAB36, RAET1E, RASGRP3, RASSF9, RBBP4, RBM12B, RBMS2, RD3, RDH10, REPS2, RESF1, RFTN2, RHOF, RIF1, RILPL1, RLIM, RMDN1, RNF24, RNF8,
RPL37A, RRAD, S1PR1, SAMD5, SCD5, SCML2, SCUBE3, SECTM1, SEMA7A, SFT2D2, SGTB, SH3BP2, SH3D19, SHISA2, SHOC2, SHOX, SHROOM3, SLC10A6, SLC16A13, SLC16A4, SLC1A2, SLC25A34, SLC33A1, SLC35E2A, SLC38A7,
SLC9A7, SNAPC3, SNRPD3, SNTG1, SNTN, SNX1, SNX27, SPC24, SPINDOC, SPPL2A, SPRING1, SPTLC3, SRP19, SRPK2, SS18, SSR1, STIL, STK4, STRIP2, STRN3, STX4, STX7, SUGT1, SUMO1, SUMO2,
SVIP, SYNJ2, TAF1, TBCCD1, TBL2, TESMIN, TFDP2, THAP1, THAP5, TIAL1, TIMM10B, TIMM50, TLCD2, TLN1, TMEM120B, TMEM170B, TMEM216, TMEM236, TMEM239, TMEM50A, TMEM67, TMEM91, TMPPE, TNFSF15, TNS4,
TOR1AIP1, TOR1AIP2, TOX4, TRAF3IP2, TRAPPC2, TRIM25, TRIM66, TRMT9B, TRPM6, TTC28, TTC39B, TTC9C, TVP23C, UBE2D4, UBE2F, UBE2N, UBXN2B, UGDH, UGGT1, ULBP3, UPK3BL1, UQCRQ, VCPIP1, VMAC, WDR31,
WDR55, WDR73, WDR75, WHAMM, WIPF2, WIZ, WSB1, WWTR1, XPNPEP3, YES1, YIPF4, YWHAZ, ZBTB3, ZC3H12B, ZC3HAV1L, ZDHHC20, ZFP30, ZFP62, ZFYVE9, ZKSCAN3, ZMAT2, ZMYM1, ZNF107, ZNF124, ZNF260,
ZNF264, ZNF280C, ZNF324B, ZNF451, ZNF485, ZNF490, ZNF556, ZNF557, ZNF581, ZNF582, ZNF585B, ZNF665, ZNF681, ZNF701, ZNF708, ZNF716, ZNF724, ZNF726, ZNF770, ZNF783, ZNF878, ZNF891, ZSCAN22, ZSCAN23, ZSCAN29,
ZWINT

Weak evidence from HITS-CLIP, PMID 27418678 (7):
ARL5C, FPR1, KCNJ5, MATN3, NRIP3, RAB3IP, RBM43

Weak evidence from HITS-CLIP, PMID 28735896 (1):
- TIPIN (TIMELESS interacting protein)

Weak evidence from PAR-CLIP, PMID 20371350 (11):
STRBP, IGFBP5, RPL7L1, ZBTB25, TUBB2A, POU2F1, SP1, GPATCH8, ZNF578, MPZL1, AADACL3

Weak evidence from PAR-CLIP, PMID 21572407 (13):
CD3D FOSL2 IBA57 KLF17 KLF8 LRIG3 MTHFD2 PSMG1 SELENOH SEPHS1 SPATA18 TMA16 UGT2B10

Weak evidence from PAR-CLIP, PMID 22012620 (11):
- ACTR2 (actin related protein 2)
- C18orf32 (chromosome 18 open reading frame 32)
- EXOC6B (exocyst complex component 6B)
- ILDR1 (immunoglobulin like domain containing receptor 1)
- MBOAT2 (membrane bound glycerophospholipid O-acyltransferase 2)
- PCMTD1 (protein-L-isoaspartate (D-aspartate) O-methyltransferase domain containing 1)
- PLXNA2 (plexin A2)
- PRR11 (proline rich 11)
- RAB41 (RAB41, member RAS oncogene family)
- ZMAT4 (zinc finger matrin-type 4)
- ZNF502 (zinc finger protein 502)

Weak evidence from PAR-CLIP, PMID 22100165 (2):
OIP5, TMEM185B

Weak evidence from PAR-CLIP, PMID 23446348 (25):
- ADAMTS4 (ADAM metallopeptidase with thrombospondin type 1 motif 4)
- AEN (apoptosis enhancing nuclease)
- AVL9 (AVL9 cell migration associated)
- BTBD19 (BTB domain containing 19)
- CEP20 (centrosomal protein 20)
- COX6B1 (cytochrome c oxidase subunit 6B1)
- CSRNP3 (cysteine and serine rich nuclear protein 3)
- DUSP28 (dual specificity phosphatase 28)
- ESCO2 (establishment of sister chromatid cohesion N-acetyltransferase 2)
- FKBP5 (FKBP prolyl isomerase 5)
- FTO (FTO alpha-ketoglutarate dependent dioxygenase)
- GNG4 (G protein subunit gamma 4)
- MARVELD2 (MARVEL domain containing 2)
- MED28 (mediator complex subunit 28)
- NCAPG2 (non-SMC condensin II complex subunit G2)
- PPP1R15B (protein phosphatase 1 regulatory subunit 15B)
- RPAP2 (RNA polymerase II associated protein 2)
- SF3B3 (splicing factor 3b subunit 3)
- SGPL1 (sphingosine-1-phosphate lyase 1)
- SLC7A5 (solute carrier family 7 member 5)
- SOD2 (superoxide dismutase 2)
- TNPO3 (transportin 3)
- VPS8 (VPS8 subunit of CORVET complex)
- XIAP (X-linked inhibitor of apoptosis)
- ZFAND4 (zinc finger AN1-type containing 4)

Weak evidence from PAR-CLIP, PMID 23592263 (16):
ZNF460, PTPN14, TMEM43, PRRT2, TNFSF14, NOS1AP, CD55, REL, PHAX, CPNE5, GAN, HDGF, APEX1, GON7, RTKN, TBXA2R

Weak evidence from PAR-CLIP, PMID 23708386 (1):
- ZNF865 (zinc finger protein 865)

Weak evidence from PAR-CLIP, PMID 24398324 (3):
ZNF703 HSPA1B CCDC9

Weak evidence from PAR-CLIP, PMID 26701625 (11):
- AFMID (arylformamidase)
- ALKBH5 (alkB homolog 5, RNA demethylase)
- ASB16 (ankyrin repeat and SOCS box containing 16)
- ATG9A (autophagy related 9A)
- CDCP1 (CUB domain containing protein 1)
- EIF1AD (eukaryotic translation initiation factor 1A domain containing)
- LMTK2 (lemur tail kinase 2)
- LRRC59 (leucine rich repeat containing 59)
- NAB2 (NGFI-A binding protein 2)
- POLDIP3 (DNA polymerase delta interacting protein 3)
- ZSWIM4 (zinc finger SWIM-type containing 4)

Weak evidence from PAR-CLIP, PMID 27292025 (12):
- CFAP97D1 (CFAP97 domain containing 1)
- CD180 (CD180 molecule)
- IFT22 (intraflagellar transport 22)
- VAMP3 (vesicle associated membrane protein 3)
- RAB5B (RAB5B, member RAS oncogene family)
- HAUS3 (HAUS augmin like complex subunit 3)
- CCDC15 (coiled-coil domain containing 15)
- CRPPA (CDP-L-ribitol pyrophosphorylase A)
- BCKDK (branched chain keto acid dehydrogenase kinase)
- GNL3L (G protein nucleolar 3 like)
- RPL13A (ribosomal protein L13a)
- RNFT2 (ring finger protein, transmembrane 2)
